Organism: Homo sapiens

Regulation collected from pathway and interaction resources:
1. LAG3 (Lymphocyte activation gene 3 protein) inhibits [this complex] [SIGNOR; PMID 35413245]

Target: CHEBI:166824+CHEBI:53000+HLA-DMA+HLA-DPB1
Identifier: complex of CHEBI:166824_CHEBI:53000_P04440_P28067